# PHRF1
Type: protein
Organism: Homo sapiens
Identifier: Q9P1Y6
Protein name: PHD and RING finger domain-containing protein 1

Curated causal relations that act on it:
- Ub:E2 (complex: E2 conjugating enzyme, Ubiquitin) up-regulates the activity of PHRF1 by ubiquitination.
  Evidence (PMID 34199813; Homo sapiens): The ubiquitination process is mediated sequentially by three classes of enzymes consisting of a Ub-activating enzyme E1, a Ub-conjugating enzyme E2, and a Ub ligase E3. Ub is first activated by E1 in an adenosine 5′-triphosphate (ATP)-dependent manner t